# Methylation: reactions of human microbiome metabolites

Source: MiMeDB, the Microbial Metabolites Database

## Reactions (main precursor => main product)
S-Adenosylmethionine => S-Adenosylhomocysteine; enzyme: Phosphatidyl-N-methylethanolamine N-methyltransferase; found in 1 microbe; source PathBank
S-Adenosylmethionine => PC(16:0/16:0); enzyme: Phosphatidyl-N-methylethanolamine N-methyltransferase; found in 1 microbe; source PathBank